GALNS-lysosomal hydrolase 1.27 MDa complex

Organism: Homo sapiens

Subunits:
Lysosomal protective protein (CTSA, UniProt P10619), EC 3.4.16.5. Protective protein appears to be essential for both the activity of beta-galactosidase and neuraminidase, it associates with these enzymes and exerts a protective function necessary for their stability and activity. This protein is also a carboxypeptidase and can deamidate tachykinins.
N-acetylgalactosamine-6-sulfatase (GALNS, UniProt P34059), EC 3.1.6.4
Beta-galactosidase (GLB1, UniProt P16278), EC 3.2.1.23. Cleaves beta-linked terminal galactosyl residues from gangliosides, glycoproteins, and glycosaminoglycans.
Sialidase-1 (NEU1, UniProt Q99519), EC 3.2.1.18. Catalyzes the removal of sialic acid (N-acetylneuramic acid) moities from glycoproteins and glycolipids. To be active, it is strictly dependent on its presence in the multienzyme complex. Appears to have a preference for alpha 2-3 and alpha 2-6 sialyl linkage.